Automatic matches of the figure's words to Homo sapiens gene names (unchecked): PARD6A, MAPK3, MAPK10, MAPK9, PARD6B, MAPK1, MAPK14, MAPK13, MAPK8, MAPK11, MAPK12, PARD6G

Caption: A. In mammary epithelial organoid culture, augmented PAR6 expression promotes MAPK activity whereas diminished expression induces PI3K/AKT pathway. This duality could explain why PAR6 up- and downregulation both result in a similar output: promotion of cell proliferation and corruption of the neighborhood suppression of proliferation. B. However, the tumorigenic processes strongly favor PAR6B upregulation and PAR6G downregulation, which difference is more likely related to mechanisms of tumorigenesis than to biological capacity of different PAR6 proteins.
Paper: Par6 family proteins in cancer. Elsa Marques, et al. Oncoscience. 2015;2(11):894-895. PMC4675776, F1
Pathway figure: Par6 family proteins in cancer
